Reaction catalysed:
- L-ribulose 5-phosphate = D-xylulose 5-phosphate
Rhea reactions: L-ribulose 5-phosphate = D-xylulose 5-phosphate (RHEA:22368)
Cofactors recorded on its proteins: Zn(2+) (42)
Pathways recorded on its proteins:
- Cofactor degradation; L-ascorbate degradation; D-xylulose 5-phosphate from L-ascorbate (35)
- Carbohydrate degradation; L-arabinose degradation via L-ribulose; D-xylulose 5-phosphate from L-arabinose (bacterial route) (5)

Swiss-Prot proteins (42 in 39 organisms):
- Bacillus subtilis (strain 168): araD (P94525)
- Escherichia coli (strain 55989 / EAEC): ulaF (B7LCQ8)
- Escherichia coli (strain ATCC 8739 / DSM 1576 / NBRC 3972 / NCIMB 8545 / WDCM 00012 / Crooks): ulaF (B1IT08)
- Escherichia coli (strain K12 / DH10B): ulaF (B1XDU9)
- Escherichia coli (strain K12 / MC4100 / BW2952): ulaF (C4ZR75)
- Escherichia coli (strain K12): araD (P08203), sgbE (P37680), ulaF (P39306)
- Escherichia coli (strain SE11): ulaF (B6I2A3)
- Escherichia coli (strain SMS-3-5 / SECEC): ulaF (B1LQL8)
- Escherichia coli O139:H28 (strain E24377A / ETEC): ulaF (A7ZV69)
- Escherichia coli O157:H7: ulaF (Q8XDI4)
- Escherichia coli O157:H7 (strain EC4115 / EHEC): ulaF (B5Z2K4)
- Escherichia coli O17:K52:H18 (strain UMN026 / ExPEC): ulaF (B7NGD2)
- Escherichia coli O1:K1 / APEC: ulaF (A1AJA3)
- Escherichia coli O45:K1 (strain S88 / ExPEC): ulaF (B7MLK3)
- Escherichia coli O6:H1 (strain CFT073 / ATCC 700928 / UPEC): ulaF (Q8FAI6)
- Escherichia coli O6:K15:H31 (strain 536 / UPEC): ulaF (Q0T9J5)
- Escherichia coli O7:K1 (strain IAI39 / ExPEC): ulaF (B7NTQ4)
- Escherichia coli O8 (strain IAI1): ulaF (B7M9G0)
- Escherichia coli O81 (strain ED1a): ulaF (B7MSS8)
- Escherichia coli O9:H4 (strain HS): ulaF (A8A7U4)
- Escherichia fergusonii (strain ATCC 35469 / DSM 13698 / CCUG 18766 / IAM 14443 / JCM 21226 / LMG 7866 / NBRC 102419 / NCTC 12128 / CDC 0568-73): ulaF (B7LLY0)
- Geobacillus stearothermophilus (Bacillus stearothermophilus): araD (Q9S469)
- Haemophilus influenzae (strain ATCC 51907 / DSM 11121 / KW20 / Rd): sgbE (P44989)
- Halalkalibacterium halodurans (strain ATCC BAA-125 / DSM 18197 / FERM 7344 / JCM 9153 / C-125) (Bacillus halodurans): araD (Q9KBQ4)
- Mycoplasmoides pneumoniae (strain ATCC 29342 / M129 / Subtype 1) (Mycoplasma pneumoniae): ulaF (P75289)
- Salmonella agona (strain SL483): ulaF (B5F3B4)
- Salmonella choleraesuis (strain SC-B67): ulaF (Q57GJ4)
- Salmonella paratyphi A (strain AKU_12601): ulaF (B5BKK6)
- Salmonella paratyphi A (strain ATCC 9150 / SARB42): ulaF (Q5PJ61)
- Salmonella paratyphi B (strain ATCC BAA-1250 / SPB7): ulaF (A9N514)
- Salmonella paratyphi C (strain RKS4594): ulaF (C0Q6F5)
- Salmonella typhi: ulaF (Q8Z167)
- Salmonella typhimurium (strain LT2 / SGSC1412 / ATCC 700720): araD (P06190), ulaF (Q8ZK85)
- Shigella boydii serotype 18 (strain CDC 3083-94 / BS512): ulaF (B2TY70)
- Shigella boydii serotype 4 (strain Sb227): ulaF (P0C1B9)
- Shigella dysenteriae serotype 1 (strain Sd197): ulaF (Q328K0)
- Shigella flexneri: ulaF (Q83P26)
- Shigella flexneri serotype 5b (strain 8401): ulaF (Q0SX87)
- Shigella sonnei (strain Ss046): ulaF (Q3YUF0)

This is EC 5.1.3.4, L-ribulose-5-phosphate 4-epimerase.
Other names: L-ribulose 5-phosphate 4-epimerase; L-ribulose-phosphate 4-epimerase; L-ru5P; phosphoribulose isomerase; ribulose phosphate 4-epimerase
Class: Isomerases (EC 5.-.-.-) > Racemases and epimerases (EC 5.1.-.-) > Acting on carbohydrates and derivatives (EC 5.1.3.-)
